MNXR201502: reaction in the MetaNetX namespace

Reaction: 4-aminobutanoate (MNXM192) [side 1] + 3 Na(+) (MNXM27) [side 1] + chloride (MNXM735978) [side 1] = 4-aminobutanoate (MNXM192) [side 2] + 3 Na(+) (MNXM27) [side 2] + chloride (MNXM735978) [side 2]
Mass and charge balanced. Transport between compartments.

The same reaction in each source database:
- Rhea 70731: 4-aminobutanoate(out) + chloride(out) + 3 Na(+)(out) = 4-aminobutanoate(in) + chloride(in) + 3 Na(+)(in)
